MNXR200709: lipid II flippase (L. lactis)

Reaction: PMF (MNXM01) [side 1] + Und-PP-[beta-D-GlcNAc-(1->4)]-MurNAc-L-Ala-gamma-D-iGln-(6-N-beta-D-Asn)-L-Lys-D-Ala-D-Ala (MNXM12374) [side 2] = PMF (MNXM01) [side 2] + Und-PP-[beta-D-GlcNAc-(1->4)]-MurNAc-L-Ala-gamma-D-iGln-(6-N-beta-D-Asn)-L-Lys-D-Ala-D-Ala (MNXM12374) [side 1]
Mass and charge balanced. Transport between compartments.
Compounds:
- PMF (MNXM01; mnx:PMF), H, charge 1, SMILES [H+]
- Und-PP-[beta-D-GlcNAc-(1->4)]-MurNAc-L-Ala-gamma-D-iGln-(6-N-beta-D-Asn)-L-Lys-D-Ala-D-Ala (MNXM12374; metacycM:CPD-12295), C98H161N11O27P2, charge -2, SMILES CC(=O)N[C@H]1[C@H](O[C@H]2[C@H](O[C@H](C)C(=O)N[C@@H](C)C(=O)N[C@H](CCC(=O)N[C@@H](CCCCNC(=O)C[C@@H]([NH3+])C(N)=O)C(=O)N[C@H](C)C(=O)N[C@H](C)C(=O)[O-])C(N)=O)[C@@H](NC(C)=O)[C@@H](OP(=O)([O-])OP(=O)([O-])OC/C=C(/C)CC/C=C(/C)CC/C=C(/C)CC/C=C(/C)CC/C=C(/C)CC/C=C(/C)CC/C=C(/C)CC/C=C(/C)CC/C=C(\C)CC/C=C(\C)CCC=C(C)C)O[C@@H]2CO)O[C@H](CO)[C@@H](O)[C@@H]1O

The same reaction in each source database:
- MetaCyc TRANS-RXN-486 (lipid II flippase (L. lactis)): Und-PP-[beta-D-GlcNAc-(1->4)]-MurNAc-L-Ala-gamma-D-iGln-(6-N-beta-D-Asn)-L-Lys-D-Ala-D-Ala [inside] + H+ [outside] => Und-PP-[beta-D-GlcNAc-(1->4)]-MurNAc-L-Ala-gamma-D-iGln-(6-N-beta-D-Asn)-L-Lys-D-Ala-D-Ala [outside] + H+ [inside]
